Particulate Matter (part 25 of 42)
Mus musculus, Comparative Toxicogenomics Database, MeSH D052638

- [Particulate Matter results in increased abundance of Nitrates] which results in increased expression of PDIA4 mRNA (PMID 35964746)
- [Particulate Matter results in increased abundance of Nitrates] which results in increased expression of PDIA6 mRNA (PMID 35964746)
- [Air Pollutants results in increased abundance of Particulate Matter] which results in increased expression of PDK2 mRNA (PMID 32579111)
- [Air Pollutants results in increased abundance of Particulate Matter] which results in increased expression of PDLIM1 mRNA (PMID 34356074)
- [Particulate Matter results in increased abundance of Nitrates] which results in increased expression of PDLIM1 mRNA (PMID 35964746)
- [Particulate Matter results in increased abundance of Nitrates] which results in increased expression of PDLIM2 mRNA (PMID 35964746)
- [Air Pollutants results in increased abundance of Particulate Matter] which results in decreased expression of PDLIM3 mRNA (PMID 34356074)
- [Particulate Matter results in increased abundance of Nitrates] which results in increased expression of PDLIM7 mRNA (PMID 35964746)
- [Particulate Matter results in increased abundance of Nitrates] which results in increased expression of PDRG1 mRNA (PMID 35964746)
- [Particulate Matter results in increased abundance of Nitrates] which results in increased expression of PEA15A mRNA (PMID 35964746)
- [Air Pollutants results in increased abundance of Particulate Matter] which results in decreased expression of PEAK1OS mRNA (PMID 29883952)
- [Air Pollutants results in increased abundance of Particulate Matter] which results in decreased expression of PEAR1 mRNA (PMID 29883952)
- [Particulate Matter results in increased abundance of Nitrates] which results in increased expression of PEBP1 mRNA (PMID 35964746)
- [Particulate Matter results in increased abundance of Nitrates] which results in increased expression of PECAM1 mRNA (PMID 35964746)
- [Vehicle Emissions results in increased abundance of Particulate Matter] which results in increased expression of PEG12 mRNA (PMID 34429070)
- [Particulate Matter results in increased abundance of Nitrates] which results in increased expression of PEG13 mRNA (PMID 35964746)
- [Air Pollutants results in increased abundance of Particulate Matter] which results in increased expression of PELI1 mRNA (PMID 36008994)
- [Air Pollutants results in increased abundance of Particulate Matter] which results in increased expression of PELI2 mRNA (PMID 29883952)
- [Air Pollutants results in increased abundance of Particulate Matter] which results in increased expression of PELP1 mRNA (PMID 32579111)
- [Particulate Matter results in increased abundance of Nitrates] which results in increased expression of PELP1 mRNA (PMID 35964746)
- [Air Pollutants results in increased abundance of Particulate Matter] which results in increased expression of PEPCK mRNA (PMID 33241196)
- [Air Pollutants results in increased abundance of Particulate Matter] which affects the expression of PER1 mRNA (PMID 33241196)
- [Air Pollutants results in increased abundance of Particulate Matter] which results in increased expression of PER1 mRNA (PMID 33241196)
- [Air Pollutants results in increased abundance of Particulate Matter] promotes the reaction [POLR2A protein binds to PER2 gene] (PMID 33241196)
- [Air Pollutants results in increased abundance of Particulate Matter] which affects the expression of PER2 mRNA (PMID 33241196)
- [Air Pollutants results in increased abundance of Particulate Matter] which results in increased expression of PER2 mRNA (PMID 32579111, 33241196)
- [Air Pollutants results in increased abundance of Particulate Matter] which results in increased expression of PER3 mRNA (PMID 32579111, 33241196)
- [Air Pollutants results in increased abundance of Particulate Matter] which results in increased expression of PERM1 mRNA (PMID 32579111)
- [Particulate Matter results in increased abundance of Nitrates] which results in increased expression of PES1 mRNA (PMID 35964746)
- [Air Pollutants results in increased abundance of Particulate Matter] which results in decreased expression of PEX11A mRNA (PMID 36858098)
- [Particulate Matter results in increased abundance of Nitrates] which results in increased expression of PEX5 mRNA (PMID 35964746)
- [Air Pollutants results in increased abundance of Particulate Matter] which results in increased expression of PEX6 mRNA (PMID 32579111)
- [Particulate Matter results in increased abundance of Nitrates] which results in increased expression of PEX6 mRNA (PMID 35964746)
- [Air Pollutants results in increased abundance of Particulate Matter] which results in increased expression of PEX7 mRNA (PMID 32579111)
- [Air Pollutants results in increased abundance of Particulate Matter] which results in decreased expression of PF4 mRNA (PMID 32579111, 34356074)
- [Particulate Matter co-treated with Antigens, Dermatophagoides] results in increased expression of PF4 mRNA (PMID 34051097)
- [Particulate Matter results in increased abundance of Nitrates] which results in increased expression of PF4 mRNA (PMID 35964746)
- [Particulate Matter results in increased abundance of Nitrates] which results in increased expression of PFDN2 mRNA (PMID 35964746)
- [Air Pollutants results in increased abundance of Particulate Matter] which results in decreased expression of PFKL mRNA (PMID 32780721)
- [Air Pollutants results in increased abundance of Particulate Matter] which results in increased expression of PFKL mRNA (PMID 32579111)
- [Particulate Matter results in increased abundance of Nitrates] which results in increased expression of PFKL mRNA (PMID 35964746)
- [Air Pollutants results in increased abundance of Particulate Matter] which results in increased expression of PFKM mRNA (PMID 32780721)
- [Particulate Matter results in increased abundance of Nitrates] which results in increased expression of PFN1 mRNA (PMID 35964746)
- [Air Pollutants results in increased abundance of Particulate Matter] which results in increased expression of PGAM2 mRNA (PMID 32780721)
- [Vehicle Emissions results in increased abundance of Particulate Matter] which results in increased expression of PGAP1 mRNA (PMID 34429070)
- [Air Pollutants results in increased abundance of Particulate Matter] which results in increased expression of PGBD5 mRNA (PMID 32579111)
- [Particulate Matter results in increased abundance of Nitrates] which results in increased expression of PGK1 mRNA (PMID 35964746)
- [Air Pollutants results in increased abundance of Particulate Matter] which results in decreased expression of PGM2 mRNA (PMID 29883952)
- [Particulate Matter results in increased abundance of Nitrates] which results in increased expression of PGM2L1 mRNA (PMID 35964746)
- [Particulate Matter results in increased abundance of Nitrates] which results in increased expression of PGP mRNA (PMID 35964746)
- [Particulate Matter results in increased abundance of Nitrates] which results in increased expression of PGRMC2 mRNA (PMID 35964746)
- [Air Pollutants results in increased abundance of Particulate Matter] which results in increased expression of PGS1 mRNA (PMID 32579111)
- [Air Pollutants results in increased abundance of Particulate Matter] which results in increased expression of PHACTR1 mRNA (PMID 32579111)
- [Particulate Matter results in increased abundance of Nitrates] which results in increased expression of PHAX mRNA (PMID 35964746)
- [Particulate Matter results in increased abundance of Nitrates] which results in increased expression of PHB1 mRNA (PMID 35964746)
- [Particulate Matter results in increased abundance of Nitrates] which results in increased expression of PHB2 mRNA (PMID 35964746)
- [Air Pollutants results in increased abundance of Particulate Matter] which results in increased expression of PHC1 mRNA (PMID 32579111)
- [Particulate Matter results in increased abundance of Nitrates] which results in increased expression of PHC2 mRNA (PMID 35964746)
- [Particulate Matter results in increased abundance of Nitrates] which results in increased expression of PHF1 mRNA (PMID 35964746)
- [Particulate Matter results in increased abundance of Nitrates] which results in increased expression of PHF11B mRNA (PMID 35964746)
- [Particulate Matter results in increased abundance of Nitrates] which results in increased expression of PHF12 mRNA (PMID 35964746)
- [Air Pollutants results in increased abundance of Particulate Matter] which results in increased expression of PHF2 mRNA (PMID 32579111)
- [Air Pollutants results in increased abundance of Particulate Matter] which results in increased expression of PHF21A mRNA (PMID 32579111)
- [Particulate Matter results in increased abundance of Nitrates] which results in increased expression of PHF23 mRNA (PMID 35964746)
- [Air Pollutants results in increased abundance of Particulate Matter] which results in increased expression of PHF24 mRNA (PMID 32579111)
- [Particulate Matter results in increased abundance of Nitrates] which results in increased expression of PHF7 mRNA (PMID 35964746)
- [Air Pollutants results in increased abundance of Particulate Matter] which results in increased expression of PHGDH mRNA (PMID 32579111)
- [Particulate Matter results in increased abundance of Nitrates] which results in increased expression of PHGDH mRNA (PMID 35964746)
- [Air Pollutants results in increased abundance of Particulate Matter] which results in increased expression of PHKG1 mRNA (PMID 32780721)
- [Air Pollutants results in increased abundance of Particulate Matter] which results in decreased expression of PHLDA1 mRNA (PMID 32780721)
- [Air Pollutants results in increased abundance of Particulate Matter] which results in increased expression of PHLDA1 mRNA (PMID 36008994)
- [Particulate Matter results in increased abundance of Nitrates] which results in increased expression of PHLDA3 mRNA (PMID 35964746)
- [Air Pollutants results in increased abundance of Particulate Matter] which results in increased expression of PHLDB1 mRNA (PMID 34356074)
- [Air Pollutants results in increased abundance of Particulate Matter] which results in increased expression of PHRF1 mRNA (PMID 32579111)
- [Particulate Matter results in increased abundance of Nitrates] which results in increased expression of PHRF1 mRNA (PMID 35964746)
- [Particulate Matter results in increased abundance of Nitrates] which results in increased expression of PHYH mRNA (PMID 35964746)
- [Air Pollutants results in increased abundance of Particulate Matter] which results in increased expression of PHYHIP mRNA (PMID 32579111)
- [Air Pollutants results in increased abundance of Particulate Matter] which results in decreased expression of PI16 mRNA (PMID 29883952)
- [Particulate Matter results in increased abundance of Nitrates] which results in increased expression of PI4K2A mRNA (PMID 35964746)
- [Air Pollutants results in increased abundance of Particulate Matter] which results in increased expression of PI4K2B mRNA (PMID 32579111)
- [Particulate Matter results in increased abundance of Nitrates] which results in increased expression of PI4KB mRNA (PMID 35964746)
- [Air Pollutants results in increased abundance of Particulate Matter] which results in increased expression of PIANP mRNA (PMID 32579111)
- [Particulate Matter results in increased abundance of Nitrates] which results in increased expression of PIAS3 mRNA (PMID 35964746)
- [Particulate Matter results in increased abundance of Nitrates] which results in increased expression of PIAS4 mRNA (PMID 35964746)
- [Air Pollutants results in increased abundance of Particulate Matter] which results in increased expression of PIEZO1 mRNA (PMID 32579111)
- [Air Pollutants results in increased abundance of Particulate Matter] which results in increased expression of PIGBOS1 mRNA (PMID 32579111)
- [Air Pollutants results in increased abundance of Particulate Matter] which results in increased expression of PIGL mRNA (PMID 32579111)
- [Air Pollutants results in increased abundance of Particulate Matter] which results in increased expression of PIGQ mRNA (PMID 32579111)
- [Air Pollutants results in increased abundance of Particulate Matter] which results in increased expression of PIGT mRNA (PMID 32579111)
- [Particulate Matter results in increased abundance of Nitrates] which results in increased expression of PIGT mRNA (PMID 35964746)
- [Vehicle Emissions results in increased abundance of Particulate Matter] which results in increased expression of PIGZ mRNA (PMID 34429070)
- [Soot results in increased abundance of Particulate Matter] which results in increased expression of PIK3C2B mRNA (PMID 37981204)
- [Air Pollutants results in increased abundance of Particulate Matter] which results in increased expression of PIK3C2G mRNA (PMID 29883952)
- [Air Pollutants results in increased abundance of Particulate Matter] which results in increased expression of PIK3CD mRNA (PMID 32579111, 34416640)
- [Air Pollutants results in increased abundance of Particulate Matter] which results in increased expression of PIK3CD protein (PMID 34416640)
- [Air Pollutants results in increased abundance of Particulate Matter] which results in increased expression of PIK3R1 mRNA (PMID 29883952)
- [Air Pollutants results in increased abundance of Particulate Matter] which results in increased expression of PIK3R2 mRNA (PMID 32579111)
- [Air Pollutants results in increased abundance of Particulate Matter] which results in decreased expression of PIK3R6 mRNA (PMID 32636363)
- [Air Pollutants results in increased abundance of Particulate Matter] which results in decreased expression of PILRA mRNA (PMID 32579111)
- [Air Pollutants results in increased abundance of Particulate Matter] which results in increased expression of PILRA mRNA (PMID 36008994)
- [Air Pollutants results in increased abundance of Particulate Matter] which results in increased expression of PIM1 mRNA (PMID 36008994)
- [Air Pollutants results in increased abundance of Particulate Matter] which results in decreased expression of PIMREG mRNA (PMID 36008994)
- [Air Pollutants results in increased abundance of Particulate Matter] which results in increased expression of PIN4 mRNA (PMID 32579111)
- [Particulate Matter results in increased abundance of Nitrates] which results in increased expression of PIN4 mRNA (PMID 35964746)
- [Particulate Matter co-treated with Rotenone] results in decreased expression of PINK1 protein (PMID 33823232)
- Sirolimus inhibits the reaction [[Particulate Matter co-treated with Rotenone] results in decreased expression of PINK1 protein] (PMID 33823232)
- [Air Pollutants results in increased abundance of Particulate Matter] which results in decreased expression of PIP4K2A mRNA (PMID 29883952)
- [Air Pollutants results in increased abundance of Particulate Matter] which results in increased expression of PIP4K2B mRNA (PMID 32579111)
- [Particulate Matter results in increased abundance of Nitrates] which results in increased expression of PIP4K2B mRNA (PMID 35964746)
- [Air Pollutants results in increased abundance of Particulate Matter] which results in decreased expression of PIP4K2C mRNA (PMID 29883952)
- [Particulate Matter results in increased abundance of Nitrates] which results in increased expression of PIP4K2C mRNA (PMID 35964746)
- [Air Pollutants results in increased abundance of Particulate Matter] which results in increased expression of PIP4P1 mRNA (PMID 29883952)
- [Air Pollutants results in increased abundance of Particulate Matter] which results in increased expression of PIP5K1C mRNA (PMID 32579111)
- [Air Pollutants results in increased abundance of Particulate Matter] which results in increased expression of PISD-PS1 mRNA (PMID 32579111)
- [Particulate Matter results in increased abundance of Nitrates] which results in increased expression of PITPNA mRNA (PMID 35964746)
- [Air Pollutants results in increased abundance of Particulate Matter] which results in increased expression of PITPNM1 mRNA (PMID 32579111)
- [Air Pollutants results in increased abundance of Particulate Matter] which results in increased expression of PITPNM2 mRNA (PMID 32579111)
- [Air Pollutants results in increased abundance of Particulate Matter] which results in increased expression of PITPNM3 mRNA (PMID 32579111)
- [Particulate Matter results in increased abundance of Nitrates] which results in increased expression of PJA2 mRNA (PMID 35964746)
- [Air Pollutants results in increased abundance of Particulate Matter] which results in increased expression of PKD1 mRNA (PMID 32579111)
- [Air Pollutants results in increased abundance of Particulate Matter] which results in increased expression of PKIA mRNA (PMID 32780721)
- N-(3,5-bis(trifluoromethyl)phenyl)-5-chloro-2-hydroxybenzamide inhibits the reaction [Particulate Matter results in increased expression of PKLR mRNA] (PMID 29635361)
- [Particulate Matter results in increased abundance of Nitrates] which results in increased expression of PKM mRNA (PMID 35964746)
- shikonin inhibits the reaction [[Tobacco Smoke Pollution results in increased abundance of Particulate Matter] which results in increased expression of PKM protein] (PMID 35787437)
- [Tobacco Smoke Pollution results in increased abundance of Particulate Matter] which results in increased expression of PKM protein (PMID 35787437)
- [Air Pollutants results in increased abundance of Particulate Matter] which results in increased expression of PKN1 mRNA (PMID 32579111)
- [Air Pollutants results in increased abundance of Particulate Matter] which results in decreased expression of PKN3 mRNA (PMID 32579111)
- [Air Pollutants results in increased abundance of Particulate Matter] which results in increased expression of PKN3 mRNA (PMID 29883952)
- [Particulate Matter results in increased abundance of Nitrates] which results in increased expression of PKP3 mRNA (PMID 35964746)
- [Particulate Matter results in increased abundance of Nitrates] which results in increased expression of PLA2G12A mRNA (PMID 35964746)
- [Air Pollutants results in increased abundance of Particulate Matter] which results in decreased expression of PLA2G6 mRNA (PMID 36858098)
- [Air Pollutants results in increased abundance of Particulate Matter] which results in increased expression of PLA2G6 mRNA (PMID 32579111)
- [Air Pollutants results in increased abundance of Particulate Matter] which results in increased expression of PLAG1 mRNA (PMID 32579111)
- [Air Pollutants results in increased abundance of Particulate Matter] which results in increased expression of PLAUR mRNA (PMID 36008994)
- [Air Pollutants results in increased abundance of Particulate Matter] which results in increased expression of PLBD2 mRNA (PMID 32579111)
- [Vehicle Emissions results in increased abundance of Particulate Matter] which results in increased expression of PLBD2 mRNA (PMID 34429070)
- [Particulate Matter results in increased abundance of Nitrates] which results in increased expression of PLCG2 mRNA (PMID 35964746)
- [Air Pollutants results in increased abundance of Particulate Matter] which results in increased expression of PLCH2 mRNA (PMID 32579111)
- [Vehicle Emissions results in increased abundance of Particulate Matter] which results in decreased expression of PLCL2 mRNA (PMID 36246901)
- [Vehicle Emissions results in increased abundance of Particulate Matter] which results in increased expression of PLCXD3 mRNA (PMID 34429070)
- [Air Pollutants results in increased abundance of Particulate Matter] which results in increased expression of PLD2 mRNA (PMID 32579111)
- [Air Pollutants results in increased abundance of Particulate Matter] which results in increased expression of PLD3 mRNA (PMID 32579111)
- [Particulate Matter results in increased abundance of Nitrates] which results in increased expression of PLD4 mRNA (PMID 35964746)
- [Air Pollutants results in increased abundance of Particulate Matter] which affects the expression of PLD5 mRNA (PMID 32636363)
- [Air Pollutants results in increased abundance of Particulate Matter] which results in increased expression of PLEC mRNA (PMID 32579111)
- [Air Pollutants results in increased abundance of Particulate Matter] which results in increased expression of PLEK mRNA (PMID 32579111)
- [Particulate Matter results in increased abundance of Nitrates] which results in increased expression of PLEK mRNA (PMID 35964746)
- [Particulate Matter results in increased abundance of Nitrates] which results in increased expression of PLEKHA2 mRNA (PMID 35964746)
- [Air Pollutants results in increased abundance of Particulate Matter] which results in increased expression of PLEKHA5 mRNA (PMID 32579111)
- [Air Pollutants results in increased abundance of Particulate Matter] which results in increased expression of PLEKHA6 mRNA (PMID 32579111)
- [Air Pollutants results in increased abundance of Particulate Matter] which results in increased expression of PLEKHB1 mRNA (PMID 32579111)
- [Air Pollutants results in increased abundance of Particulate Matter] which results in increased expression of PLEKHD1 mRNA (PMID 29883952)
- [Air Pollutants results in increased abundance of Particulate Matter] which results in increased expression of PLEKHG2 mRNA (PMID 32579111)
- [Air Pollutants results in increased abundance of Particulate Matter] which results in decreased expression of PLEKHG4 mRNA (PMID 34356074)
- [Air Pollutants results in increased abundance of Particulate Matter] which results in increased expression of PLEKHG5 mRNA (PMID 32579111)
- [Air Pollutants results in increased abundance of Particulate Matter] which results in increased expression of PLEKHH3 mRNA (PMID 32579111)
- [Air Pollutants results in increased abundance of Particulate Matter] which results in increased expression of PLEKHM1 mRNA (PMID 32579111)
- [Particulate Matter results in increased abundance of Nitrates] which results in increased expression of PLEKHM1 mRNA (PMID 35964746)
- [Air Pollutants results in increased abundance of Particulate Matter] which results in increased expression of PLEKHN1 mRNA (PMID 32579111)
- [Particulate Matter results in increased abundance of Nitrates] which results in increased expression of PLEKHO1 mRNA (PMID 35964746)
- [Particulate Matter results in increased abundance of Nitrates] which results in increased expression of PLEKHO2 mRNA (PMID 35964746)
- [Vehicle Emissions results in increased abundance of Particulate Matter] which results in decreased expression of PLET1 mRNA (PMID 31568751)
- [Particulate Matter results in increased abundance of Nitrates] which results in increased expression of PLGRKT mRNA (PMID 35964746)
- [PLIN2 gene mutant form affects the susceptibility to Particulate Matter] which results in decreased expression of PLIN2 mRNA (PMID 21222557, 21222557)
- [Particulate Matter results in increased abundance of Nitrates] which results in increased expression of PLIN3 mRNA (PMID 35964746)
- [Air Pollutants results in increased abundance of Particulate Matter] which affects the expression of PLIN4 mRNA (PMID 32636363)
- [Air Pollutants results in increased abundance of Particulate Matter] which results in decreased expression of PLK1 mRNA (PMID 36008994)
- [Air Pollutants results in increased abundance of Particulate Matter] which results in increased expression of PLK1 mRNA (PMID 34356074)
- [Air Pollutants results in increased abundance of Particulate Matter] which results in increased expression of PLK2 mRNA (PMID 36008994)
- [Air Pollutants results in increased abundance of Particulate Matter] which results in decreased expression of PLK3 mRNA (PMID 29883952, 32780721)
- [Air Pollutants results in increased abundance of Particulate Matter] which results in increased expression of PLK5 mRNA (PMID 32579111)
- [Air Pollutants results in increased abundance of Particulate Matter] which results in increased expression of PLP1 mRNA (PMID 32579111)
- [Air Pollutants results in increased abundance of Particulate Matter] which results in increased expression of PLPP2 mRNA (PMID 36858098)
- [Air Pollutants results in increased abundance of Particulate Matter] which results in increased expression of PLPPR2 mRNA (PMID 32579111)
- [Particulate Matter results in increased abundance of Nitrates] which results in increased expression of PLRG1 mRNA (PMID 35964746)
- [Air Pollutants results in increased abundance of Particulate Matter] which results in increased expression of PLS1 mRNA (PMID 29883952)
- [Particulate Matter results in increased abundance of Nitrates] which results in increased expression of PLS1 mRNA (PMID 35964746)
- [PLS3 gene mutant form affects the susceptibility to Particulate Matter] which results in decreased expression of PLS3 mRNA (PMID 21222557, 21222557)
- [Air Pollutants results in increased abundance of Particulate Matter] which results in increased expression of PLXDC2 mRNA (PMID 29883952)
- [Air Pollutants results in increased abundance of Particulate Matter] which results in decreased expression of PLXNB1 mRNA (PMID 34356074)
- [Air Pollutants results in increased abundance of Particulate Matter] which results in increased expression of PLXNB2 mRNA (PMID 32579111)
- [Air Pollutants results in increased abundance of Particulate Matter] which results in increased expression of PLXND1 mRNA (PMID 32579111)
- [Air Pollutants results in increased abundance of Particulate Matter] which results in increased expression of PMCH mRNA (PMID 32780721)
- [Particulate Matter results in increased abundance of Nitrates] which results in increased expression of PMF1 mRNA (PMID 35964746)
- [Air Pollutants results in increased abundance of Particulate Matter] which results in increased expression of PML mRNA (PMID 32579111)
- [Particulate Matter results in increased abundance of Nitrates] which results in increased expression of PML mRNA (PMID 35964746)
- [Air Pollutants results in increased abundance of Particulate Matter] which results in decreased expression of PMVK mRNA (PMID 32780721)
- [Particulate Matter results in increased abundance of Nitrates] which results in increased expression of PMVK mRNA (PMID 35964746)
- [Particulate Matter results in increased abundance of Nitrates] which results in increased expression of PNKP mRNA (PMID 35964746)
- [Air Pollutants results in increased abundance of Particulate Matter] which results in increased expression of PNN mRNA (PMID 32579111)
- [Particulate Matter results in increased abundance of Nitrates] which results in increased expression of PNN mRNA (PMID 35964746)
- [Air Pollutants results in increased abundance of Particulate Matter] which results in increased expression of PNP2 mRNA (PMID 32579111)
- [Air Pollutants results in increased abundance of Particulate Matter] which results in increased expression of PNPLA2 protein (PMID 36858098)
- [Air Pollutants results in increased abundance of Particulate Matter] which results in increased expression of PNPLA3 mRNA (PMID 32579111)
- [Air Pollutants results in increased abundance of Particulate Matter] which results in increased expression of PNPLA6 mRNA (PMID 32579111)
- [Particulate Matter results in increased abundance of Nitrates] which results in increased expression of PNPLA8 mRNA (PMID 35964746)
- [Air Pollutants results in increased abundance of Particulate Matter] which results in decreased expression of PNRC1 mRNA (PMID 32780721)
- [Particulate Matter results in increased abundance of Nitrates] which results in increased expression of PNRC2 mRNA (PMID 35964746)
- [Air Pollutants results in increased abundance of Particulate Matter] which results in increased expression of PODN mRNA (PMID 32579111)
- [Air Pollutants results in increased abundance of Particulate Matter] which results in increased expression of PODXL mRNA (PMID 29883952)
- [Particulate Matter results in increased abundance of Nitrates] which results in increased expression of POLB mRNA (PMID 35964746)
- [Particulate Matter results in increased abundance of Nitrates] which results in increased expression of POLD1 mRNA (PMID 35964746)
- [Particulate Matter results in increased abundance of Nitrates] which results in increased expression of POLD2 mRNA (PMID 35964746)
- [Particulate Matter results in increased abundance of Nitrates] which results in increased expression of POLD3 mRNA (PMID 35964746)
- [Particulate Matter results in increased abundance of Nitrates] which results in increased expression of POLD4 mRNA (PMID 35964746)
- [Particulate Matter results in increased abundance of Nitrates] which results in increased expression of POLDIP3 mRNA (PMID 35964746)
- [Air Pollutants results in increased abundance of Particulate Matter] which results in decreased expression of POLE mRNA (PMID 36008994)
- [Particulate Matter results in increased abundance of Nitrates] which results in increased expression of POLR1H mRNA (PMID 35964746)
- [Air Pollutants results in increased abundance of Particulate Matter] which results in increased expression of POLR2A mRNA (PMID 32579111, 33241196)
- [Particulate Matter results in increased abundance of Nitrates] which results in increased expression of POLR2A mRNA (PMID 35964746)
- [Particulate Matter results in increased abundance of Nitrates] which results in increased expression of POLR2D mRNA (PMID 35964746)
- [Particulate Matter results in increased abundance of Nitrates] which results in increased expression of POLR2E mRNA (PMID 35964746)
- [Particulate Matter results in increased abundance of Nitrates] which results in increased expression of POLR2L mRNA (PMID 35964746)
- [Air Pollutants results in increased abundance of Particulate Matter] which results in increased expression of POLR2M mRNA (PMID 32579111)
- [Particulate Matter results in increased abundance of Nitrates] which results in increased expression of POLR2M mRNA (PMID 35964746)
